Pathway figure: Loss of REST in patient leiomyoma cells resulted in the expression of the G protein coupled receptor GPR10 and activation of the AKT/MTOR signaling pathway
Paper: No REST for fibroids. Bo R. Rueda, et al. Proc Natl Acad Sci U S A. 2013 Feb 5;110(6):1980-1981. PMC3568368, F1
Possible Homo sapiens genes, matched automatically to the figure's text: AKT1, MAPK8, AKT2, MAPK12, MAPK10, MAPK14, MTOR, AKT3, MAPK1, MAPK11, MAPK13, PRLHR, REST, MAPK3, MAPK9

Caption: Loss of REST in patient leiomyoma cells resulted in the expression of the G protein coupled receptor GPR10 and activation of the AKT/MTOR signaling pathway. Transgenic overexpression of GPR10 in mouse myometrial smooth muscle cells resulted in a phenotype characteristic of human fibroid disease.
